RHEA:46232: (9Z,12Z)-hexadecadienoyl-CoA + 2 Fe(II)-[cytochrome b5] + O2 + 2 H(+) = (9Z,12Z,15Z)-hexadecatrienoyl-CoA + 2 Fe(III)-[cytochrome b5] + 2 H2O

Left side:
- (9Z,12Z)-hexadecadienoyl-CoA [(9Z,12Z)-hexadecadienoyl-CoA(4−)]: CHEBI:76552; formula C37H58N7O17P3S, charge -4; SMILES CCC/C=C\C/C=C\CCCCCCCC(=O)SCCNC(=O)CCNC(=O)[C@H](O)C(C)(C)COP(=O)([O-])OP(=O)([O-])OC[C@H]1O[C@@H](n2cnc3c(N)ncnc32)[C@H](O)[C@@H]1OP(=O)([O-])[O-]
- O2 [dioxygen]: CHEBI:15379; formula O2, charge 0; SMILES O=O
- 2 x Fe(II)-[cytochrome b5]: GENERIC:10438; reactive part Fe(2+) (CHEBI:29033)
- 2 x H(+) [hydron]: CHEBI:15378; formula H, charge 1; SMILES [H+]
Right side:
- (9Z,12Z,15Z)-hexadecatrienoyl-CoA [(9Z,12Z)-hexadeca-9,12,15-trienoyl-CoA(4−)]: CHEBI:85914; formula C37H56N7O17P3S, charge -4; SMILES C=CC/C=C\C/C=C\CCCCCCCC(=O)SCCNC(=O)CCNC(=O)[C@H](O)C(C)(C)COP(=O)([O-])OP(=O)([O-])OC[C@H]1O[C@@H](n2cnc3c(N)ncnc32)[C@H](O)[C@@H]1OP(=O)([O-])[O-]
- 2 x Fe(III)-[cytochrome b5]: GENERIC:10439; reactive part Fe(3+) (CHEBI:29034)
- 2 x H2O [water]: CHEBI:15377; formula H2O, charge 0; SMILES O
Reaction SMILES (left to right): CCC/C=C\C/C=C\CCCCCCCC(=O)SCCNC(=O)CCNC(=O)[C@H](O)C(C)(C)COP(=O)([O-])OP(=O)([O-])OC[C@H]1O[C@@H](N2C=NC3=C2N=CN=C3N)[C@H](O)[C@@H]1OP(=O)([O-])[O-].[Fe+2].[Fe+2].O=O.[H+].[H+]>>C=CC/C=C\C/C=C\CCCCCCCC(=O)SCCNC(=O)CCNC(=O)[C@H](O)C(C)(C)COP(=O)([O-])OP(=O)([O-])OC[C@H]1O[C@@H](N2C=NC3=C2N=CN=C3N)[C@H](O)[C@@H]1OP(=O)([O-])[O-].[Fe+3].[Fe+3].[H]O[H].[H]O[H]
Status: approved, chemically balanced.
Gene Ontology function: GO:0102988 acyl-CoA 15-desaturase activity
Cross-references: MetaCyc RXN-9617

Literature: PMID:17178719
